Sodium/proton exchanger complex, NHE3-CHP2 variant
Organism: Homo sapiens
Complex Portal accession: CPX-26473
Assembly: Heterotetramer

Electroneutral ATP-dependent, secondary active transporter present in the basolateral plasma membrane of polarized epithelia where it mediates the exchange of extracellular Na+ for intracellular H+ thus maintaining a neutral intracellular pH and cell volume.

Properties: The SLC9A3 molecules form a symmetrical dimer, linking via a region of their transmembrane domains. The two CHP2 molecules reside at opposite ends of the SLC9A3 dimer. When transitioning between on outward and inward state, the SLC9A3 dimerization domain remains fixed in position while the core domain undergoes up and down movement across the membrane.

Gene Ontology: basolateral plasma membrane (GO:0016323); cation-transporting ATPase complex (GO:0090533); sodium:proton antiporter activity (GO:0015385); intracellular sodium ion homeostasis (GO:0006883); regulation of intracellular pH (GO:0051453)

Components:
- CHP2 (Calcineurin B homologous protein 2, UniProt O43745), 2 copies
- SLC9A3 (Sodium/hydrogen exchanger 3, UniProt P48764), 2 copies

Rhea reactions: RHEA:29419
Evidence: biological system reconstruction evidence based on paralogy evidence used in manual assertion (ECO:0005546)
References: PMID 35613257